Organism: Homo sapiens
Source: HPA subcellular, main location

Members (2):
1. RPTOR, VPS36

Category: Lysosomes;Vesicles